# METTL27
Organism: Homo sapiens
Identifier: Q8N6F8
Protein name: Probable methyltransferase-like protein 27

Regulation collected from pathway and interaction resources:
1. AR (Androgen receptor) regulates transcription of METTL27 [HTRIdb; PMID 20610535]
2. Binding partners, no direction known: ATXN1 [HuRI, IntAct; PMID 32296183, 32814053]

Intercellular roles and location: intracellular